Reaction: (2E)-pentadecenoyl-CoA + FADH2 + 2 H(+) = FAD + pentadecanoyl-CoA
Mass and charge balanced.
Compounds:
- (2E)-pentadecenoyl-CoA (MNXM1103993; chebi:77545), C36H58N7O17P3S, charge -4, SMILES CCCCCCCCCCCC/C=C/C(=O)SCCNC(=O)CCNC(=O)[C@H](O)C(C)(C)COP(=O)([O-])OP(=O)([O-])OC[C@H]1O[C@@H](N2C=NC3=C2N=CN=C3N)[C@H](O)[C@@H]1OP(=O)([O-])[O-]
- FADH2 (MNXM1105762; chebi:58307), C27H33N9O15P2, charge -2, SMILES CC1=CC2=C(C=C1C)N(C[C@H](O)[C@H](O)[C@H](O)COP(=O)([O-])OP(=O)([O-])OC[C@H]1O[C@@H](N3C=NC4=C3N=CN=C4N)[C@H](O)[C@@H]1O)C1=C(N2)C(=O)NC(=O)N1
- H(+) (MNXM1; mnx:PROTON), H, charge 1, SMILES [H+]
- FAD (MNXM1364149; chebi:57692), C27H33N9O15P2, charge 0, SMILES CC1=CC2=C(C=C1C)N(C[C@H](O)[C@H](O)[C@H](O)COP(=O)(O)OP(=O)(O)OC[C@H]1O[C@@H](N3C=NC4=C3N=CN=C4N)[C@H](O)[C@@H]1O)C1=NC(=O)NC(=O)C1=N2
- pentadecanoyl-CoA (MNXM1370960; chebi:74309), C36H60N7O17P3S, charge -4, SMILES CCCCCCCCCCCCCCC(=O)SCCNC(=O)CCNC(=O)[C@H](O)C(C)(C)COP(=O)([O-])OP(=O)([O-])OC[C@H]1O[C@@H](N2C=NC3=C2N=CN=C3N)[C@H](O)[C@@H]1OP(=O)([O-])[O-]

The same reaction in each source database:
- BiGG: Flavin adenine dinucleotide reduced + (2E)-Pentadecenoyl Coenzyme A = Flavin adenine dinucleotide oxidized + Pentadecanoyl Coenzyme A
- Rhea: pentadecanoyl-CoA + FAD + H(+) = (2E)-pentadecenoyl-CoA + FADH2
- VMH: Flavin adenine dinucleotide oxidized + pentadecanoyl Coenzyme A => Flavin adenine dinucleotide reduced + (2E)-Pentadecenoyl-CoA

Names: Medium-Chain Acyl Coenzyme A Dehydrogenase

Source identifiers: BiGG HMR_3182, Rhea 40851, VMH HMR_3182
MetaNetX MNXR158632
